Reaction: H2O + 4-Cyanophenyl 6-phospho-beta-D-glucoside <-> beta-D-Glucose 6-phosphate + 4-Cyanophenol (SABIO-RK)

Bacillus subtilis: maltose-6'-phosphate glucosidase (EC 3.2.1.122), glvA (P54716). Source: Mechanism of GlvA from Bacillus subtilis: a detailed kinetic analysis of a 6-phospho-alpha-glucosidase from glycoside hydrolase family 4 (PMID 17676871).
  4-Cyanophenyl 6-phospho-beta-D-glucoside + H2O => beta-D-Glucose 6-phosphate + 4-Cyanophenol; cofactor Mn2+, NAD+; rate law Michaelis-Menten; pH 8.4, 37 °C; concentration(Mn2+) 0.001 M, Km(4-Cyanophenyl 6-phospho-beta-D-glucoside) 2.8e-05 M, concentration(NAD+) 0.0001 M, concentration(unknown compound) 6.5e-08 M, kcat 0.32 s^-1, kcat/Km(4-Cyanophenyl 6-phospho-beta-D-glucoside) 1.1e+04 M^-1 s^-1
  4-Cyanophenyl 6-phospho-beta-D-glucoside + H2O => beta-D-Glucose 6-phosphate + 4-Cyanophenol; cofactor NAD+, Mn2+; rate law Michaelis-Menten; pH 7.5, 37 °C; Km(4-Cyanophenyl 6-phospho-beta-D-glucoside) 0.00012 M, kcat 0.64 s^-1, concentration(unknown compound) 6.5e-08 M, concentration(Mn2+) 0.001 M, concentration(NAD+) 0.0001 M, kcat/Km(4-Cyanophenyl 6-phospho-beta-D-glucoside) 5500 M^-1 s^-1